superpathway of fumitremorgin biosynthesis

Organisms with evidence: Streptomyces lasalocidi, Streptomyces sp. SNA15896, Aspergillus fumigatus, Aspergillus fischeri
Source: MetaCyc
The source copy stores no step order; order and directions below are inferred from shared metabolites.

Steps:
1. a holo-[L-tryptophyl-carrier protein] + L-tryptophan + ATP => an L-tryptophyl-[L-tryptophyl-carrier protein] + AMP + diphosphate (EC 6.2.1.73; RXN-17146)
   enzyme: L-tryptophan--[tryptophanyl-carrier protein] ligase [Streptomyces lasaliensis], encoded by ecm13 (Q0X0B2)
   enzyme: L-tryptophan--[tryptophanyl-carrier protein] ligase [Streptomyces sp. SNA15896], encoded by swb11 (D2KTY0)
   follows step 3
2. L-proline + a holo-[L-prolyl-carrier protein] + ATP => an L-prolyl-[peptidyl-carrier protein] + AMP + diphosphate (EC 6.2.1.53; RXN-19068)
   enzyme: L-proline-[L-prolyl-carrier protein] ligase, gene not recorded
   follows step 3
3. an L-prolyl-[peptidyl-carrier protein] + an L-tryptophyl-[L-tryptophyl-carrier protein] => brevianamide F + a holo-[L-prolyl-carrier protein] + a holo-[L-tryptophyl-carrier protein] + 2 H+ (EC 6.3.3.-; RXN-15642)
   enzyme: brevianamide F synthase [Aspergillus fumigatus], encoded by ftmA (B9WZX0)
   follows step 1
4. prenyl diphosphate + brevianamide F => diphosphate + tryprostatin B (EC 2.5.1.106; RXN-14418)
   enzyme: tryprostatin B synthase [Aspergillus fumigatus], encoded by ftmB (AFUA_8G00210)
5. tryprostatin B + a reduced [NADPH-hemoprotein reductase] + oxygen => 6-hydroxytryprostatin B + an oxidized [NADPH-hemoprotein reductase] + H2O (EC 1.14.14.118; RXN-14413)
   enzyme: tryprostatin B 6-hydroxylase [Aspergillus fumigatus], encoded by ftmC (B9WZX1)
6. S-adenosyl-L-methionine + 6-hydroxytryprostatin B => S-adenosyl-L-homocysteine + tryprostatin A + H+ (EC 2.1.1.293; RXN-14927)
   enzyme: 6-hydroxytryprostatin B O-methyltransferase [Aspergillus fumigatus], encoded by ftmD (B9WZX2)
7. tryprostatin A + a reduced [NADPH-hemoprotein reductase] + oxygen => fumitremorgin C + an oxidized [NADPH-hemoprotein reductase] + 2 H2O (EC 1.14.19.71; RXN-14415)
   enzyme: fumitremorgin C synthase [Aspergillus fumigatus], encoded by ftmE (B9WZX4)
8. tryprostatin B + a reduced [NADPH-hemoprotein reductase] + oxygen => demethoxyfumitremorgin C + an oxidized [NADPH-hemoprotein reductase] + 2 H2O (EC 1.14.19.71; RXN-14416)
   enzyme: demethoxyfumitremorgin C synthase [Aspergillus fumigatus], encoded by ftmE (B9WZX4)
   follows step 4
9. demethoxyfumitremorgin C => fumitremorgin C (RXN-15644)
   no enzyme is linked to this step in the database
10. fumitremorgin C + 2 reduced [NADPH-hemoprotein reductase] + 2 oxygen => 12α,13α-dihydroxyfumitremorgin C + 2 oxidized [NADPH-hemoprotein reductase] + 2 H2O (EC 1.14.14.119; RXN-14414)
   enzyme: fumitremorgin C monooxygenase [Aspergillus fumigatus], encoded by ftmG (B9WZX6)
   follows step 7
11. prenyl diphosphate + 12α,13α-dihydroxyfumitremorgin C => diphosphate + fumitremorgin B (EC 2.5.1.110; RXN-14420)
   enzyme: 12α,13α-dihydroxyfumitremorgin C prenyltransferase [Aspergillus fumigatus], encoded by ftmH (B9WZX7)
12. fumitremorgin B + 2-oxoglutarate + 2 oxygen + L-ascorbate => verruculogen + succinate + CO2 + H2O + L-dehydro-ascorbate (EC 1.14.11.38; RXN-14407)
   enzyme: verruculogen synthase [Aspergillus fumigatus], encoded by ftmF (AFUA_8G00230)
13. prenyl diphosphate + verruculogen => fumitremorgin A + diphosphate (EC 2.5.1.107; RXN-14421)
   enzyme: verruculogen O-prenyltransferase [Neosartorya fischeri], encoded by ftmPT3 (NFIA_093400)

Genes (11): ecm13, swb11, ftmA, ftmB, ftmC, ftmD, ftmE, ftmG, ftmH, ftmF, ftmPT3

Identifier: PWY-7537
Sub-pathways: fumitremorgin C biosynthesis; fumitremorgin A biosynthesis
Expected taxonomic range: Aspergillaceae; Fungi
